Transcription factor: PTTG1 (PTTG1 regulator of sister chromatid separation, securin)
Species: Homo sapiens
Database: OmniPath curated transcription factor targets

Targets, with the resources that list them (15):
- CCNB1 (cyclin B1): TRRUST; PMID 22475756
- CDC42 (cell division cycle 42): TRRUST; PMID 22081074
- CDK1 (cyclin dependent kinase 1): TRRUST; PMID 22475756
- DOCK1 (dedicator of cytokinesis 1): TRRUST; PMID 22081074
- FGF2 (fibroblast growth factor 2): TRRUST; PMID 12213878
- ID3 (inhibitor of DNA binding 3): TRRUST; PMID 16926250
- KDR (kinase insert domain receptor): TRRUST; PMID 16926250
- LGALS1 (galectin 1): TRRUST; PMID 19351864
- MYC (MYC proto-oncogene, bHLH transcription factor): TRRUST; PMID 11115508, 22475756
- PTTG1IP (PTTG1 interacting protein): TRRUST; PMID 15886233
- RAC1 (Rac family small GTPase 1): TRRUST; PMID 22081074
- RHOA (ras homolog family member A): TRRUST; PMID 22081074
- S100A4 (S100 calcium binding protein A4): TRRUST; PMID 19351864
- TIMP2 (TIMP metallopeptidase inhibitor 2): TRRUST; PMID 19351864
- VEGFA (vascular endothelial growth factor A): TRRUST; PMID 12213878, 16926250
